Organism: Homo sapiens
Type: enzyme
Location: Mitochondrion inner membrane; Multi-pass membrane protein
General function: Involved in binding
Specific function: Transport of phosphate groups from the cytosol to the mitochondrial matrix. Phosphate is cotransported with H(+). May play a role regulation of the mitochondrial permeability transition pore (mPTP).
Domains: Mito_carr (PF00153)

Associated metabolites
Phosphate

Gene Ontology
Biological process: generation of precursor metabolites and energy
Cellular component: mitochondrial inner membrane; integral to plasma membrane
Component: membrane; cell part
Function: binding
Molecular function: phosphate ion carrier activity; symporter activity
Process: transport; establishment of localization; transmembrane transport

References
PMID 14702039, PMID 15489334, PMID 19608861, PMID 19369195, PMID 8144629, PMID 1777677, PMID 17273968

Protein: Phosphate carrier protein, mitochondrial (gene SLC25A3, UniProt Q00325, HMDBP03117, locus 12q23); also called PTP, Phosphate transport protein, Solute carrier family 25 member 3